Organism: Saccharomyces cerevisiae S288C
Source: YeastPathways SGD 22.5

Steps:
1. 2-oxoglutarate + a [2-oxoglutarate dehydrogenase E2 protein] N6-lipoyl-L-lysine + H+ => a [2-oxoglutarate dehydrogenase E2 protein] N6-S-succinyldihydrolipoyl-L-lysine + CO2 (EC 1.2.4.2)
   enzyme: alpha-ketoglutarate dehydrogenase, encoded by KGD1 (YIL125W)
   follows step 3
2. coenzyme A + a [2-oxoglutarate dehydrogenase E2 protein] N6-S-succinyldihydrolipoyl-L-lysine => succinyl-CoA + a [2-oxoglutarate dehydrogenase E2 protein] N6-dihydrolipoyl-L-lysine (EC 2.3.1.61)
   enzyme: dihydrolipoyl transsuccinylase, encoded by KGD2 (YDR148C); evidence: PMID 2072900
   enzyme: dihydrolipoyl transsuccinylase, encoded by KGD2 (YDR148C)
3. a [2-oxoglutarate dehydrogenase E2 protein] N6-dihydrolipoyl-L-lysine + NAD+ => a [2-oxoglutarate dehydrogenase E2 protein] N6-lipoyl-L-lysine + NADH + H+ (EC 1.8.1.4)
   enzyme: dihydrolipoamide dehydrogenase, encoded by LPD1 (YFL018C)

Genes (3): KGD1, KGD2, LPD1

The pathway described above is: 2-oxoglutarate decarboxylation to succinyl-CoA

Identifier: PWY-5084
Synonyms: 2-oxoglutarate dehydrogenase complex; 2-ketoglutarate dehydrogenase complex
Pathway class: Respiration
Evidence: experimental
References: PMID 2072900
